Membrane trafficking of SGLT1/Sglt1
Glucose transporters in the small intestine in health and disease. Hermann Koepsell. Pflugers Arch. 2020;472(9):1207-1248. PMC7462918, F3

Membrane trafficking of SGLT1/Sglt1. The scheme is based on experiments in which SGLT1 from human or rabbit was expressed in oocytes, and on experiments with mouse small intestine. Components which have been shown to be involved in short-term regulation of SGLT1/Sglt1 in the small intestine are indicated in yellow. The proteasomal degradation pathway is not well explored. RELM, resistin-like molecule; HSP, heat shock protein; TGF, tissue growth factor; JAK, Janus-activated kinase; AMPK, AMP-activated protein kinase; CamK, calmodulin-stimulated kinase; ODC, ornithine decarboxylase; NEDD, neural precursor cell expressed developmentally downregulated; SGK, serum- and glucocorticoid-stimulated kinase

Candidate Homo sapiens genes, from OCR of the figure and alias matching: TGFB1, JAK2, SGK1, SGK3, RS1
Candidate Mus musculus genes, from OCR of the figure and alias matching: Tgfb1, Jak2, Sgk1, Sgk3, Odc-rs1, Rs1
